RHEA:53372: tRNA-dihydrouridine(16/17) synthase [NAD(P)(+)]

Enzyme classification: EC 1.3.1.88, tRNA-dihydrouridine(16/17) synthase [NAD(P)(+)]
Equation: 5,6-dihydrouridine(17) in tRNA + NAD(+) = uridine(17) in tRNA + NADH + H(+)
Left side:
- 5,6-dihydrouridine(17) in tRNA: GENERIC:13541; reactive part 5,6-dihydrouridine 5'-phosphate residue (CHEBI:74443, position 17)
- NAD(+) [NAD(1−)]: CHEBI:57540; formula C21H26N7O14P2, charge -1; SMILES NC(=O)c1ccc[n+]([C@@H]2O[C@H](COP(=O)([O-])OP(=O)([O-])OC[C@H]3O[C@@H](n4cnc5c(N)ncnc54)[C@H](O)[C@@H]3O)[C@@H](O)[C@H]2O)c1
Right side:
- uridine(17) in tRNA: GENERIC:13542; reactive part UMP residue (CHEBI:65315)
- NADH [NADH(2−)]: CHEBI:57945; formula C21H27N7O14P2, charge -2; SMILES NC(=O)C1=CN([C@@H]2O[C@H](COP(=O)([O-])OP(=O)([O-])OC[C@H]3O[C@@H](n4cnc5c(N)ncnc54)[C@H](O)[C@@H]3O)[C@@H](O)[C@H]2O)C=CC1
- H(+) [hydron]: CHEBI:15378; formula H, charge 1; SMILES [H+]
Reaction SMILES (left to right): *O[C@H]1[C@@H](O)[C@H](N2CCC(=O)NC2=O)O[C@@H]1COP(*)(=O)[O-].NC(=O)C1=CC=C[N+]([C@@H]2O[C@H](COP(=O)([O-])OP(=O)([O-])OC[C@H]3O[C@@H](N4C=NC5=C4N=CN=C5N)[C@H](O)[C@@H]3O)[C@@H](O)[C@H]2O)=C1>>*O[C@H]1[C@@H](O)[C@H](N2C=CC(=O)NC2=O)O[C@@H]1COP(*)(=O)[O-].NC(=O)C1=CN([C@@H]2O[C@H](COP(=O)([O-])OP(=O)([O-])OC[C@H]3O[C@@H](N4C=NC5=C4N=CN=C5N)[C@H](O)[C@@H]3O)[C@@H](O)[C@H]2O)C=CC1.[H+]
Status: approved, chemically balanced.
Gene Ontology function: GO:0102263 tRNA-dihydrouridine17 synthase activity
Cross-references: MetaCyc RXN-12455
Specific form of: a 5,6-dihydrouridine in tRNA + NAD(+) = a uridine in tRNA + NADH + H(+) (RHEA:54452)

Enzymes curated in Swiss-Prot (5 proteins, 5 organisms):
- Homo sapiens (Human): DUS1L, tRNA-dihydrouridine(16/17) synthase [NAD(P)(+)]-like (Q6P1R4; physiological direction right-to-left; experimental; PMID:39354220)
- Saccharomyces cerevisiae (strain ATCC 204508 / S288c) (Baker's yeast): DUS1, tRNA-dihydrouridine(16/17) synthase [NAD(P)(+)] (P53759; physiological direction right-to-left; experimental; PMID:12003496)
- Mus musculus (Mouse): Dus1l, tRNA-dihydrouridine(16/17) synthase [NAD(P)(+)]-like (Q8C2P3; physiological direction right-to-left; by similarity)
- Rattus norvegicus (Rat): Dus1l, tRNA-dihydrouridine(16/17) synthase [NAD(P)(+)]-like (Q8K582; physiological direction right-to-left; by similarity)
- Schizosaccharomyces pombe (strain 972 / ATCC 24843) (Fission yeast): dus1, tRNA-dihydrouridine(16/17) synthase [NAD(P)(+)] (Q9HGN6; physiological direction right-to-left; by similarity)

Literature: PMID:12003496, PMID:14970222
